# 2,4-Bis(acetamido)-2,4,6-trideoxy-beta-L-altropyranose
KEGG compound C19972

## Properties
  Formula: C10H18N2O5
  Exact mass: 246.1216
  Mol weight: 246.26

## Reactions
  UDP-2,4-bis(acetamido)-2,4,6-trideoxy-beta-L-altropyranose + H2O <=> 2,4-Bis(acetamido)-2,4,6-trideoxy-beta-L-altropyranose + UDP (R09834, EC 3.6.1.57)
  2,4-Bis(acetamido)-2,4,6-trideoxy-beta-L-altropyranose + Phosphoenolpyruvate + H2O <=> Pseudaminic acid + Orthophosphate (R09841, EC 2.5.1.97)

## Pathways
  O-Antigen nucleotide sugar biosynthesis (map00541)
  Metabolic pathways (map01100)
  Biosynthesis of nucleotide sugars (map01250)

## Modules
  CMP-Pse5Ac7Ac biosynthesis, UDP-GlcNAc => CMP-Pse5Ac7Ac (M01007)

## Cross-references
  PubChem: 135626438
  ChEBI: 63283
